Schitoviridae virion DNA-directed RNA polymerase
KEGG ortholog K21239
Symbol: gp50
EC: 2.7.7.6

Functional classification
KEGG Orthology (KO) > Brite Hierarchies > Viral protein families > Viral proteins
Enzymes > 2. Transferases > 2.7  Transferring phosphorus-containing groups > 2.7.7  Nucleotidyltransferases > 2.7.7.6  DNA-directed RNA polymerase
Viral proteins > dsDNA viruses (phages) > Escherichia phage

Cross-references
GO: 0003899

References
Gleghorn ML et al. Structural basis for DNA-hairpin promoter recognition by the bacteriophage N4 virion RNA polymerase. Mol Cell 32:707-17 (2008) doi:10.1016/j.molcel.2008.11.010
Murakami KS et al. X-ray crystal structure of the polymerase domain of the bacteriophage N4 virion RNA polymerase. Proc Natl Acad Sci U S A 105:5046-51 (2008) doi:10.1073/pnas.0712325105
